A KEGG ortholog group

[Pathways]
  Lysosome (map04142)
  Apoptosis (map04210)

[Functional classification]
  KEGG Orthology (KO) > Brite Hierarchies > Protein families: metabolism > Peptidases and inhibitors
  Enzymes > 3. Hydrolases > 3.4  Acting on peptide bonds (peptidases) > 3.4.22  Cysteine endopeptidases > 3.4.22.43  this ortholog
  Peptidases and inhibitors > Cysteine peptidases > Family C1: papain family

Name of this ortholog: cathepsin V
KEGG ortholog K01375
Symbol: CTSL2, CTSV
EC: 3.4.22.43

[Genes in model organisms]
  Homo sapiens (human): CTSV

[References]
  Bromme D et al. Human cathepsin V functional expression, tissue distribution, electrostatic surface potential, enzymatic characterization, and chromosomal localization. Biochemistry 38:2377-85 (1999) doi:10.1021/bi982175f
  Adachi W et al. Isolation and characterization of human cathepsin V: a major proteinase in corneal epithelium. Invest Ophthalmol Vis Sci 39:1789-96 (1998) PMID:9727401
